MNXR95938: Arginine/agmatine antiport (periplasm)

Reaction: agmatine (MNXM328) [side 1] + L-arginine (MNXM739527) [side 2] = agmatine (MNXM328) [side 2] + L-arginine (MNXM739527) [side 1]
Mass and charge balanced. Transport between compartments.

The same reaction in each source database:
- BiGG ARGAGMt7pp (Arginine/agmatine antiport (periplasm)): L-Arginine [cytosol] + Agmatine [periplasm] = Agmatine [cytosol] + L-Arginine [periplasm]
- MetaCyc RXN0-2162 (arginine:agmatine antiport): agmatine [inside] + L-arginine [outside] <=> agmatine [outside] + L-arginine [inside]
- Rhea 29651: agmatine(in) + L-arginine(out) = agmatine(out) + L-arginine(in)
- ModelSEED rxn08152 (RXN0-2162.cp; Arginine/agmatine antiport; arginine:agmatine antiport): L-Arginine [outside] + Agmatine [inside] = L-Arginine [inside] + Agmatine [outside]
- ModelSEED rxn13809 (Arginine:Agmatine antiporter; ARGAGMt; Arginine/agmatine antiport; RXN0-2162.cp; arginine:agmatine antiport): L-Arginine [outside] + Agmatine [inside] = L-Arginine [inside] + Agmatine [outside]
